L-isoleucine biosynthesis in Beijerinckia indica subsp. indica (strain ATCC 9039 / DSM 1715 / NCIMB 8712)

Class: Amino-acid biosynthesis

Sub-pathway: L-isoleucine from 2-oxobutanoate
Step 2 of 4: Ketol-acid reductoisomerase (NADP(+)), gene ilvC (Bind_2418), UniProt B2IHY4, EC 1.1.1.86
  (2R)-2,3-dihydroxy-3-methylbutanoate + NADP(+) = (2S)-2-acetolactate + NADPH + H(+) [RHEA:22068]
  (2R,3R)-2,3-dihydroxy-3-methylpentanoate + NADP(+) = (S)-2-ethyl-2-hydroxy-3-oxobutanoate + NADPH + H(+) [RHEA:13493]
  Cofactors: Mg(2+)
  Function: Involved in the biosynthesis of branched-chain amino acids (BCAA). Catalyzes an alkyl-migration followed by a ketol-acid reduction of (S)-2-acetolactate (S2AL) to yield (R)-2,3-dihydroxy-isovalerate. In the isomerase reaction, S2AL is rearranged via a Mg-dependent methyl migration to produce 3-hydroxy-3-methyl-2-ketobutyrate (HMKB). In the reductase reaction, this 2-ketoacid undergoes a metal-dependent reduction by NADPH to yield (R)-2,3-dihydroxy-isovalerate.
  Evidence for the pathway: by sequence model
Step 3 of 4: Dihydroxy-acid dehydratase, gene ilvD (Bind_2717), UniProt B2IJH6, EC 4.2.1.9
  (2R)-2,3-dihydroxy-3-methylbutanoate => 3-methyl-2-oxobutanoate + H2O [RHEA:24809]
  (2R,3R)-2,3-dihydroxy-3-methylpentanoate => (S)-3-methyl-2-oxopentanoate + H2O [RHEA:27694]
  Cofactors: [2Fe-2S] cluster, Mg(2+)
  Function: Functions in the biosynthesis of branched-chain amino acids. Catalyzes the dehydration of (2R,3R)-2,3-dihydroxy-3-methylpentanoate (2,3-dihydroxy-3-methylvalerate) into 2-oxo-3-methylpentanoate (2-oxo-3-methylvalerate) and of (2R)-2,3-dihydroxy-3-methylbutanoate (2,3-dihydroxyisovalerate) into 2-oxo-3-methylbutanoate (2-oxoisovalerate), the penultimate precursor to L-isoleucine and L-valine, respectively.
  Evidence for the pathway: by sequence model
